Hierarchy: G Protein-Coupled Receptors
KEGG BRITE hierarchy ko04030

Rhodopsin family:
Biogenic amine
  Acetylcholine (muscarinic)
    K04129 CHRM1; muscarinic acetylcholine receptor M1
    K04130 CHRM2; muscarinic acetylcholine receptor M2
    K04131 CHRM3; muscarinic acetylcholine receptor M3
    K04132 CHRM4; muscarinic acetylcholine receptor M4
    K04133 CHRM5; muscarinic acetylcholine receptor M5
    K04134 CHRMN; muscarinic acetylcholine receptor
  Adrenaline
    K04135 ADRA1A; adrenergic receptor alpha-1A
    K04136 ADRA1B; adrenergic receptor alpha-1B
    K04137 ADRA1D; adrenergic receptor alpha-1D
    K04138 ADRA2A; adrenergic receptor alpha-2A
    K04139 ADRA2B; adrenergic receptor alpha-2B
    K04140 ADRA2C; adrenergic receptor alpha-2C
    K04141 ADRB1; adrenergic receptor beta-1
    K04142 ADRB2; adrenergic receptor beta-2
    K04143 ADRB3; adrenergic receptor beta-3
  Dopamine
    K04144 DRD1; dopamine receptor D1
    K04145 DRD2; dopamine receptor D2
    K04146 DRD3; dopamine receptor D3
    K04147 DRD4; dopamine receptor D4
    K05840 DRD5; dopamine receptor D5
    K04148 DRD1N; dopamine receptor D1-like
  Dopamine and ecdysteroid
    K22919 DopEcR; dopamine/ecdysteroid receptor
  Histamine
    K04149 HRH1; histamine receptor H1
    K04150 HRH2; histamine receptor H2
    K04151 HRH3; histamine receptor H3
    K04152 HRH4; histamine receptor H4
  Octopamine and tryamine
    K04165 Oamb; octopamine receptor
    K22814 Octalpha; octopamine receptor alpha
    K22790 Octbeta; octopamine receptor beta
    K22791 TyrR; tyramine receptor
    K22815 Oct-TyrR; octopamine/tyramine receptor
  Serotonin
    K04153 HTR1; 5-hydroxytryptamine receptor 1
    K04157 HTR2; 5-hydroxytryptamine receptor 2
    K04160 HTR4; 5-hydroxytryptamine receptor 4
    K04161 HTR5; 5-hydroxytryptamine receptor 5
    K04162 HTR6; 5-hydroxytryptamine receptor 6
    K04163 HTR7; 5-hydroxytryptamine receptor 7
  Trace amine
    K05051 TAAR; trace amine associated receptor
Peptide
  Adrenomedullin (G10D)
    K04242 ADMR; adrenomedullin receptor
  Adropin
    K04316 GPR19; G protein-coupled receptor 19
  Apelin
    K04174 APLNR; apelin receptor
  Anaphylatoxin
    K04009 C3AR1; C3a anaphylatoxin chemotactic receptor
    K04010 C5AR1, CD88; C5a anaphylatoxin chemotactic receptor 1
    K04171 C5AR2, GPR77; C5a anaphylatoxin chemotactic receptor 2
  Angiotensin
    K04166 AGTR1; angiotensin II receptor type 1
    K04167 AGTR2; angiotensin II receptor type 2
  BigLEN
    K08441 GPR171; G protein-coupled receptor 171
  Bombesin
    K04168 NMBR; neuromedin B receptor
    K04169 GRPR; gastrin-releasing peptide receptor
    K04170 BRS3; bombesin receptor subtype-3
  Bradykinin
    K03915 BDKRB1; bradykinin receptor B1
    K03916 BDKRB2; bradykinin receptor B2
  Cholecystokinin
    K04194 CCKAR; cholecystokinin A receptor
    K04195 CCKBR; cholecystokinin B receptor
    K04196 CCKLR; cholecystokinin-like receptor
  Endothelin
    K04197 EDNRA; endothelin receptor type A
    K04198 EDNRB; endothelin receptor type B
  fMet-Leu-Phe
    K04172 FPR1; formyl peptide receptor 1
    K04173 FPRL; formyl peptide receptor-like
  Follicle stimulating hormone (FSH)
    K04247 FSHR; follicle stimulating hormone receptor
  Galanin
    K04230 GALR1; galanin receptor 1
    K04231 GALR2; galanin receptor 2
    K04232 GALR3; galanin receptor 3
    K08374 KISS1R; KISS1 receptor
    K04233 ASTA-R; allatostatin A receptor
  Ghrelin
    K04284 GHSR; growth hormone secretagogue receptor
  Gonadotropin-releasing hormone (GnRH)
    K04280 GNRHR; gonadotropin-releasing hormone receptor
    K04300 SREB3, GPR173; super conserved receptor expressed in brain 3
    K28250 CrzR; corazonin receptor
    K28251 AkhR; adipokinetic hormone receptor
  Lutropin-choriogonadotropic hormone
    K04248 LHCGR; lutropin-choriogonadotropic hormone receptor
  Melanin-concentrating hormone (MCH)
    K04320 MCHR1; melanin-concentrating hormone receptor 1
    K05054 MCHR2; melanin-concentrating hormone receptor 2
  Melanocortin
    K04199 MC1R; melanocortin 1 receptor
    K04200 MC2R; melanocortin 2 receptor
    K04201 MC3R; melanocortin 3 receptor
    K04202 MC4R; melanocortin 4 receptor
    K04203 MC5R; melanocortin 5 receptor
  Motilin
    K05266 MLNR; motilin receptor
  Neuromedin U
    K05052 NMUR1; neuromedin U receptor 1
    K05053 NMUR2; neuromedin U receptor 2
  Neuropeptide FF
    K04240 NPFFR1; neuropeptide FF receptor 1
    K08375 NPFFR2; neuropeptide FF receptor 2
  Neuropeptide S
    K08376 NPSR1, GPR154; neuropeptide S receptor
  Neuropeptide W / neuropeptide B
    K05268 NPBWR1; neuropeptides B/W receptor 1
    K08377 NPBWR2; neuropeptides B/W receptor 2
  Neuropeptide Y
    K04204 NPY1R; neuropeptide Y receptor type 1
    K04205 NPY2R; neuropeptide Y receptor type 2
    K04206 NPY4R; neuropeptide Y receptor type 4
    K04207 NPY5R; neuropeptide Y receptor type 5
    K04208 NPY6R; neuropeptide Y receptor type 6
    K04210 GPR83, GPR72; G protein-coupled receptor 83
    K04209 NPFR; neuropeptide F receptor
  Neurotensin
    K04211 NTSR1; neurotensin receptor 1
    K04212 NTSR2; neurotensin receptor 2
  Opioid
    K04213 OPRD1; delta-type opioid receptor
    K04214 OPRK1; kappa-type opioid receptor
    K04215 OPRM1; mu-type opioid receptor
    K04216 OPRL1; nociceptin receptor
    K27951 OGFR, OGFRL; opioid growth factor receptor
  Orexigenic neuropeptide QRFP
    K08378 QRFPR, GPR103; pyroglutamylated RFamide peptide receptor
  Orexin
    K04238 HCRTR1; hypocretin (orexin) receptor 1
    K04239 HCRTR2; hypocretin (orexin) receptor 2
  Oxytocin
    K04229 OXTR; oxytocin receptor
  Prokineticin
    K08379 PROKR1; prokineticin receptor 1
    K08380 PROKR2; prokineticin receptor 2
  Prolactin-releasing peptide (PrRP)
    K04314 PRLHR, GPR10; prolactin releasing hormone receptor
  Prosaposin
    K04243 GPR37; prosaposin receptor
    K04244 GPR37L1, ETBRLP2; prosaposin receptor
  Relaxin
    K04306 RXFP1, LGR7; relaxin family peptide receptor 1
    K04307 RXFP2, LGR8; relaxin family peptide receptor 2
    K08397 RXFP3, RLN3R1; relaxin family peptide receptor 3
    K08398 RXFP4, RLN3R2; relaxin family peptide receptor 4
  Somatostatin
    K04217 SSTR1; somatostatin receptor 1
    K04218 SSTR2; somatostatin receptor 2
    K04219 SSTR3; somatostatin receptor 3
    K04220 SSTR4; somatostatin receptor 4
    K04221 SSTR5; somatostatin receptor 5
    K22872 ASTC-R; allatostatin C receptor
  Tachykinin
    K04222 TACR1; tachykinin receptor 1
    K04223 TACR2; tachykinin receptor 2
    K04224 TACR3; tachykinin receptor 3
    K14071 LKR; leucokinin receptor
    K14072 Rya-R, NEPYR; RYamide receptor
  Thrombin
    K03914 F2R, PAR1; coagulation factor II (thrombin) receptor
    K04234 F2RL1, PAR2; coagulation factor II (thrombin) receptor-like 1
    K04235 F2RL2, PAR3; coagulation factor II (thrombin) receptor-like 2
    K04236 F2RL3, PAR4; coagulation factor II (thrombin) receptor-like 3
  Thyrotropin
    K04249 TSHR; thyrotropin receptor
  Thyrotropin-releasing hormone (TRH)
    K04282 TRHR; thyrotropin-releasing hormone receptor
  Urotensin II
    K04241 UTS2R; urotensin 2 receptor
  Vasopressin
    K04226 AVPR1A; arginine vasopressin receptor 1A
    K04227 AVPR1B; arginine vasopressin receptor 1B
    K04228 AVPR2; arginine vasopressin receptor 2
  Neuropeptide receptors
    K26200 SPR; sex peptide receptor
    K26201 FMRFaR; FMRFamide receptor
    K26202 Proc-R; proctolin receptor
    K26203 MsR; myosuppressin receptor
Chemokine
  CC Chemokine
    K04176 CCR1, CD191; C-C chemokine receptor type 1
    K04177 CCR2, CD192; C-C chemokine receptor type 2
    K04178 CCR3, CD193; C-C chemokine receptor type 3
    K04179 CCR4, CD194; C-C chemokine receptor type 4
    K04180 CCR5, CD195; C-C chemokine receptor type 5
    K04181 CCR6, CD196; C-C chemokine receptor type 6
    K04182 CCR7, CD197; C-C chemokine receptor type 7
    K04183 CCR8, CDw198; C-C chemokine receptor type 8
    K04184 CCR9, CDw199; C-C chemokine receptor type 9
    K04185 CCR10; C-C chemokine receptor type 10
    K06574 ACKR1, DARC, CD234; atypical chemokine receptor 1
    K04187 ACKR2, CCBP2; atypical chemokine receptor 2
    K04186 ACKR4, CCRL1, CCR11; atypical chemokine receptor 4
    K08373 CCRL2; C-C chemokine receptor-like 2
    K08417 GPR75; G protein-coupled receptor 75
  CXC Chemokine
    K04175 CXCR1, IL8RA, CD181; C-X-C chemokine receptor type 1
    K05050 CXCR2, IL8RB, CD182; C-X-C chemokine receptor type 2
    K04188 CXCR3, GPR9, CD183; C-X-C chemokine receptor type 3
    K04189 CXCR4, CD184; C-X-C chemokine receptor type 4
    K04190 CXCR5, BLR1, CD185; C-X-C chemokine receptor type 5
    K04191 CXCR6, CD186; C-X-C chemokine receptor type 6
    K04304 CXCR7, ACKR3, RDC1; C-X-C chemokine receptor type 7 (atypical chemokine receptor 3)
    K04276 CXCR8, GPR35; C-X-C chemokine receptor type 8
  CX3C Chemokine
    K04192 CX3CR1; CX3C chemokine receptor 1
  C Chemokine
    K04193 XCR1; XC chemokine receptor 1
  Chemokine like
    K04245 CMKLR1; chemokine-like receptor 1
    K04310 GPR1; G protein-coupled receptor 1
    K08403 GPR15; G protein-coupled receptor 15
    K08381 GPR32; G protein-coupled receptor 32
    K08382 GPR33; G protein-coupled receptor 33
Base and nucleoside
  Purine / pyrimidine
    K04270 P2RY1; P2Y purinoceptor 1
    K04269 P2RY2; P2Y purinoceptor 2
    K04271 P2RY4; P2Y purinoceptor 4
    K04272 P2RY6; P2Y purinoceptor 6
    K08386 P2RY8; P2Y purinoceptor 8
    K08387 P2RY11; P2Y purinoceptor 11
    K04298 P2RY12; P2Y purinoceptor 12
    K08388 P2RY13; P2Y purinoceptor 13
    K04299 P2RY14; P2Y purinoceptor 14
    K10042 SUCNR1, GPR91; succinate receptor 1
  Adenosine
    K04265 ADORA1; adenosine receptor A1
    K04266 ADORA2A, ADOR; adenosine receptor A2a
    K04267 ADORA2B; adenosine receptor A2b
    K04268 ADORA3; adenosine receptor A3
Lipid
  Arachidonylglycine
    K08410 GPR18; N-arachidonyl glycine receptor
  Bile acid
    K08400 GPBAR1; G protein-coupled bile acid receptor 1
  Cysteinyl leukotriene
    K04322 CYSLTR1; cysteinyl leukotriene receptor 1
    K04323 CYSLTR2; cysteinyl leukotriene receptor 2
  Free fatty acid
    K04325 FFAR1, GPR40; free fatty acid receptor 1
    K04328 FFAR2, GPR43; free fatty acid receptor 2
    K04326 FFAR3, GPR41; free fatty acid receptor 3
    K08425 FFAR4, GPR120; free fatty acid receptor 4
    K08421 GPR84; G protein-coupled receptor 84
  HETE and oxoETE
    K10043 OXER1, GPR170; oxoeicosanoid receptor 1
    K08406 GPR31; 12-(S)-hydroxy-5,8,10,14-eicosatetraenoic acid receptor
  Leukotriene
    K04296 LTB4R1; leukotriene B4 receptor 1
    K04297 LTB4R2; leukotriene B4 receptor 2
  Lysophosphatidic acid
    K04289 LPAR1, EDG2; lysophosphatidic acid receptor 1
    K04291 LPAR2, EDG4; lysophosphatidic acid receptor 2
    K04294 LPAR3, EDG7; lysophosphatidic acid receptor 3
    K04275 LPAR4, GPR23; lysophosphatidic acid receptor 4
    K08390 LPAR5, GPR92; lysophosphatidic acid receptor 5
    K04273 LPAR6, P2RY5; lysophosphatidic acid receptor 6
    K08389 GPR87; G protein-coupled receptor 87
  Lysophosphatidylinositol
    K08413 GPR55; G protein-coupled receptor 55
  Lysophosphatidylserine
    K08383 GPR34; G protein-coupled receptor 34
    K04274 P2RY10; P2Y purinoceptor 10
    K08391 GPR174; G protein-coupled receptor 174
  Oleoylethanolamide
    K08424 GPR119; glucose-dependent insulinotropic receptor
  Prostaglandin
    K04332 PTGDR; prostaglandin D2 receptor
    K06715 PTGDR2, GPR44, CD294; prostaglandin D2 receptor 2
    K04258 PTGER1; prostaglandin E receptor 1
    K04259 PTGER2; prostaglandin E receptor 2
    K04260 PTGER3; prostaglandin E receptor 3
    K04261 PTGER4; prostaglandin E receptor 4
    K04262 PTGFR; prostaglandin F receptor
  Prostacyclin
    K04263 PTGIR; prostacyclin receptor
  Sphingolipid
    K04288 S1PR1, EDG1, CD363; sphingosine 1-phosphate receptor 1
    K04292 S1PR2, EDG5; sphingosine 1-phosphate receptor 2
    K04290 S1PR3, EDG3; sphingosine 1-phosphate receptor 3
    K04293 S1PR4, EDG6; sphingosine 1-phosphate receptor 4
    K04295 S1PR5, EDG8; sphingosine 1-phosphate receptor 5
  Thromboxane
    K04264 TBXA2R; thromboxane A2 receptor
Vision
  Opsin
    K04250 RHO, OPN2; rhodopsin
    K04252 OPN1SW; short wavelength-sensitive opsin
    K04251 OPN1LW, OPN1MW; long/medium wavelength-sensitive opsin
    K04256 OPN3; c-opsin
    K13802 NINAE, Rh1; opsin Rh1
    K04255 OPN4, Rh2_7; r-opsin
    K08385 OPN5; G0-opsin
    K04253 RRH; visual pigment-like receptor peropsin
    K04254 RGR; retinal G protein coupled receptor
Others
  Alpha-ketoglutarate
    K08419 OXGR1, GPR99; oxoglutarate (alpha-ketoglutarate) receptor 1
  Cannabinoid
    K04277 CNR1; cannabinoid receptor 1
    K04278 CNR2; cannabinoid receptor 2
  Estrogen
    K04246 GPER1, GPR30; G-protein coupled estrogen receptor 1
  Hydroxy-carboxylic acid
    K08401 HCAR1, GPR81; hydroxycarboxylic acid receptor 1
    K08402 HCAR2_3, GPR109; hydroxycarboxylic acid receptor 2/3
  L-Tryptophan and L-Phenylalanine
    K08428 GPR139; G protein-coupled receptor 139
    K08430 GPR142; G protein-coupled receptor 142
  Mas proto-oncogene and Mas-related (MRGs)
    K04303 MAS1; proto-oncogene Mas
    K04324 MAS1L; Mas-related G-protein coupled receptor MRG
    K08392 MRGPRD; Mas-related G protein-coupled receptor member D
    K08393 MRGPRE; Mas-related G protein-coupled receptor member E
    K08394 MRGPRF; Mas-related G protein-coupled receptor member F
    K08395 MRGPRG; Mas-related G protein-coupled receptor member G
    K22793 MRGPRH; Mas-related G protein-coupled receptor member H
    K08396 MRGPRX; Mas-related G protein-coupled receptor member X
  Melatonin
    K04285 MTNR1A; melatonin receptor type 1A
    K04286 MTNR1B; melatonin receptor type 1B
  Oxysterol
    K04305 EBI2; Epstein-Barr virus induced gene 2
  Platelet activating factor
    K04279 PTAFR; platelet-activating factor receptor
  Proton-sensing GPCRs
    K04312 GPR4; G protein-coupled receptor 4
    K08416 GPR65, TDAG8; psychosine receptor
    K08408 GPR68, OGR1; ovarian cancer G-protein coupled receptor 1
    K08426 GPR132, G2A; G protein-coupled receptor 132
  R-spondin
    K04309 LGR4, GPR48; leucine-rich repeat-containing G protein-coupled receptor 4
    K04308 LGR5, GPR49; leucine-rich repeat-containing G protein-coupled receptor 5
    K08399 LGR6; leucine-rich repeat-containing G protein-coupled receptor 6
  Super conserved receptor expressed in brain (SREB)
    K04301 SREB1, GPR27; super conserved receptor expressed in brain 1
    K04302 SREB2, GPR85; super conserved receptor expressed in brain 2
    K04300 SREB3, GPR173; super conserved receptor expressed in brain 3
  Trissin
    K22792 TrissinR; trissin receptor
  Orphan GPCRs / unclassified GPCRs
    K22873 TRE1; protein trapped in endoderm-1
    K04311 GPR3; G protein-coupled receptor 3
    K04313 GPR6; G protein-coupled receptor 6
    K04315 GPR12; G protein-coupled receptor 12
    K08404 GPR17; G protein-coupled receptor 17
    K04317 GPR20; G protein-coupled receptor 20
    K04318 GPR21; G protein-coupled receptor 21
    K04319 GPR22; G protein-coupled receptor 22
    K08405 GPR25; G protein-coupled receptor 25
    K08411 GPR26; G protein-coupled receptor 26
    K08412 GPR39; G protein-coupled receptor 39
    K08409 GPR45; G protein-coupled receptor 45
    K04287 GPR50; G protein-coupled receptor 50
    K08407 GPR52; G protein-coupled receptor 52
    K08414 GPR61; G protein-coupled receptor 61
    K08415 GPR62; G protein-coupled receptor 62
    K04321 GPR63; G protein-coupled receptor 63
    K08418 GPR78; G protein-coupled receptor 78
    K08420 GPR82; G protein-coupled receptor 82
    K08422 GPR88; G protein-coupled receptor 88
    K08423 GPR101; G protein-coupled receptor 101
    K08427 GPR135; G protein-coupled receptor 135
    K08429 GPR141; G protein-coupled receptor 141
    K08431 GPR146; G protein-coupled receptor 146
    K08432 GPR148; G protein-coupled receptor 148
    K08433 GPR149; G protein-coupled receptor 149
    K08434 GPR150; G protein-coupled receptor 150
    K08435 GPR151; G protein-coupled receptor 151
    K08436 GPR152; G protein-coupled receptor 152
    K08437 GPR153; G protein-coupled receptor 153
    K08438 GPR160; G protein-coupled receptor 160
    K08439 GPR161; G protein-coupled receptor 161
    K08440 GPR162; G protein-coupled receptor 162
    K08442 GPR176; G protein-coupled receptor 176

Secretin receptor family:
Calcium-regulating peptide
  Calcitonin
    K04576 CALCR; calcitonin receptor
    K04577 CALCRL; calcitonin receptor-like
  Parathyroid hormone
    K04585 PTH1R, PTHR1; parathyroid hormone receptor 1
    K04586 PTHR2; parathyroid hormone receptor 2
Hypothalamic hormone
  Corticotropin-releasing hormone (CRH)
    K04578 CRHR1; corticotropin releasing hormone receptor 1
    K04579 CRHR2; corticotropin releasing hormone receptor 2
  Growth hormone-releasing hormone (GHRH)
    K04584 GHRHR; growth hormone releasing hormone receptor
Pancreatic peptide
  Glucagon
    K04581 GLP1R; glucagon-like peptide 1 receptor
    K04582 GLP2R; glucagon-like peptide 2 receptor
    K04583 GCGR; glucagon receptor
Gut peptide
  Gastric inhibitory peptide (GIP)
    K04580 GIPR; gastric inhibitory polypeptide receptor
  Vasoactive intestinal polypeptide (VIP) and pituitary adenyl cyclase-activating peptide (PACAP)
    K04589 VIPR1; vasoactive intestinal peptide receptor 1
    K04590 VIPR2; vasoactive intestinal peptide receptor 2
    K04587 ADCYAP1R1, PACAPRI; pituitary adenylate cyclase-activating polypeptide type I receptor
  Secretin
    K04588 SCTR; secretin receptor
Others
  Receptor activity modifying protein
    K08447 RAMP1; receptor activity modifying protein 1
    K08448 RAMP2; receptor activity modifying protein 2
    K08449 RAMP3; receptor activity modifying protein 3
  Methuselah-like proteins (MTH)
    K04599 MTH; G protein-coupled receptor Mth (Methuselah protein)
  Pigment dispersing factor (PDF)
    K22738 PDFR; PDF receptor

Adhesion receptor family:
Cadherin EGF LAG (CELSR)
  K04600 CELSR1; cadherin EGF LAG seven-pass G-type receptor 1
  K04601 CELSR2; cadherin EGF LAG seven-pass G-type receptor 2
  K04602 CELSR3; cadherin EGF LAG seven-pass G-type receptor 3
EGF-like module-containing mucin-like hormone receptor-like (EMR)
  K04591 ADGRE1, EMR1; adhesion G protein-coupled receptor E1
  K08443 ADGRE2, EMR2, CD312; adhesion G protein-coupled receptor E2
  K08444 ADGRE3, EMR3; adhesion G protein-coupled receptor E3
  K08445 ADGRE4, EMR4; adhesion G protein-coupled receptor E4
  K08446 ADGRE5, CD97; CD97 antigen
Latrophilin
  K04592 ADGRL1, LPHN1; adhesion G protein-coupled receptor L1
  K04593 ADGRL2, LPHN2; adhesion G protein-coupled receptor L2
  K04594 ADGRL3, LPHN3; adhesion G protein-coupled receptor L3
  K04595 ADGRL4, ELTD1; adhesion G protein-coupled receptor L4
Brain-specific angiogenesis inhibitor (BAI)
  K04596 ADGRB1, BAI1; adhesion G protein-coupled receptor B1
  K04597 ADGRB2, BAI2; adhesion G protein-coupled receptor B2
  K04598 ADGRB3, BAI3; adhesion G protein-coupled receptor B3
Others
  K08460 ADGRA1, GPR123; adhesion G protein-coupled receptor A1
  K08461 ADGRA2, GPR124; adhesion G protein-coupled receptor A2
  K08462 ADGRA3, GPR125; adhesion G protein-coupled receptor A3
  K08465 ADGRD1, GPR133; adhesion G-protein coupled receptor D1
  K08466 ADGRD2, GPR144; adhesion G-protein coupled receptor D2
  K08453 ADGRF1, GPR110; adhesion G-protein coupled receptor F1
  K08454 ADGRF2, GPR111; adhesion G-protein coupled receptor F2
  K08456 ADGRF3, GPR113; adhesion G-protein coupled receptor F3
  K08457 ADGRF4, GPR115; adhesion G-protein coupled receptor F4
  K08458 ADGRF5, GPR116; adhesion G-protein coupled receptor F5
  K08450 ADGRG1, GPR56; adhesion G-protein coupled receptor G1
  K08451 ADGRG2, GPR64; adhesion G-protein coupled receptor G2
  K08452 ADGRG3, GPR97; adhesion G-protein coupled receptor G3
  K08455 ADGRG4, GPR112; adhesion G-protein coupled receptor G4
  K08459 ADGRG5, GPR114; adhesion G-protein coupled receptor G5
  K08463 ADGRG6, GPR126; adhesion G-protein coupled receptor G6
  K08464 ADGRG7, GPR128; adhesion G-protein coupled receptor G7
  K18263 ADGRV1, GPR98, USH2C; adhesion G-protein coupled receptor V1

Metabotropic glutamate receptor family:
Glutamate (metabotropic)
  K04603 GRM1; metabotropic glutamate receptor 1
  K04605 GRM2; metabotropic glutamate receptor 2
  K04606 GRM3; metabotropic glutamate receptor 3
  K04607 GRM4; metabotropic glutamate receptor 4
  K04604 GRM5; metabotropic glutamate receptor 5
  K04608 GRM6; metabotropic glutamate receptor 6
  K04609 GRM7; metabotropic glutamate receptor 7
  K04610 GRM8; metabotropic glutamate receptor 8
  K04611 MXR; metabotropic X receptor
GABA
  K04615 GABBR; gamma-aminobutyric acid type B receptor
  K04617 GPR156, GABABL; gamma-aminobutyric acid type B receptor-like
Calcium-sensing
  K04612 CASR; calcium-sensing receptor
  K04622 GPRC6A; G protein-coupled receptor family C group 6 member A
Orphan GPRC5
  K08468 GPRC5A; G protein-coupled receptor family C group 5 member A
  K04619 GPRC5B; G protein-coupled receptor family C group 5 member B
  K04620 GPRC5C; G protein-coupled receptor family C group 5 member C
  K04621 GPRC5D; G protein-coupled receptor family C group 5 member D
  K04623 BOSS; bride of sevenless protein
Unclassified GPCRs
  K08469 GPR158; G protein-coupled receptor 158
  K22961 GPR179; G protein-coupled receptor 179

Frizzled / Smoothened family:
K02432 FZD1_7, fz; frizzled 1/7
K02235 FZD2; frizzled 2
K02329 FZD3; frizzled 3
K02354 FZD4, fz4, CD344; frizzled 4
K02375 FZD5_8, fz2; frizzled 5/8
K02376 FZD6; frizzled 6
K02842 FZD9_10, CD349_50; frizzled 9/10
K04690 FZDN, fz3; frizzled
K06226 SMO; smoothened

Others:
Chemoreception
  Olfactory
    K04257 OLFR; olfactory receptor
  Taste
    K04624 TAS1R1; taste receptor type 1 member 1
    K04625 TAS1R2; taste receptor type 1 member 2
    K04626 TAS1R3; taste receptor type 1 member 3
    K08474 TAS2R; taste receptor type 2
  Vomeronasal pheromone
    K04614 V1R; vomeronasal 1 receptor
    K04613 V2R; vomeronasal 2 receptor
  Insect odorant and taste
    K22984 OR; odorant receptor
    K08471 GR; gustatory receptor
  Nematode chemoreception
    K08473 K08473; nematode chemoreceptor
  Fungal mating pheromone
    K11213 STE2; pheromone alpha factor receptor
    K04627 STE3; pheromone a factor receptor
Others
  Ocular albinism proteins
    K08470 OA1, GPR143; ocular albinism type 1 protein
  Neuronostatin
    K22985 GPR107; G protein-coupled receptor 107
  Plant Mlo receptors
    K08472 MLO; mlo protein
  cAMP signaling
    K12762 GPR1; G protein-coupled receptor GPR1
    K04629 CARN; cAMP receptor
    K22987 GCR1, CRLA; cAMP receptor-like G-protein coupled receptor
  Bacterial rhodopsin
    K04641 bop; bacteriorhodopsin
    K04642 hop; halorhodopsin
    K04643 sop; sensory rhodopsin
  Orphan GPCRs
    K22988 TPRA1, GPR175; transmembrane protein adipocyte-associated 1
    K22986 GPR108; G protein-coupled receptor 108
    K22989 GPR137; integral membrane protein GPR137
    K08467 GPR157; G protein-coupled receptor 157
  lassification taken and modified from GPCRDB
